Organism: Homo sapiens
Source: CORUM
Cell line: HeLa cells
Purification: anti bait coimmunoprecipitation
Reference: PMID 11751636

Subunits (2):
- RAD51B (RAD51 paralog B): DNA repair protein RAD51 homolog 2
- RAD51C (RAD51 paralog C): DNA repair protein RAD51 homolog 3

Complex: RAD51B-RAD51C complex
Functions: DNA binding; ATP binding; nucleus; DNA repair; DNA recombination
